Text mining of the figure suggests these Homo sapiens genes: LAP, BNIP3L, TMEM59, RB1CC1, ATG14, ATG16L1

Caption: Figure 1. Relevant nodes of the canonical autophagic pathway that are specifically engaged in different modalities of unconventional autophagy against membranous compartments. The canonical autophagic pathway flows from the ULK1-MTOR-RB1CC1 complex to LC3-II synthesis (horizontal arrows). The BECN1-PIK3C3-ATG14 complex is directly or indirectly activated during LAP and entosis (A). NODs and TMEM59 (and perhaps CLATHRIN) induce the ATG12–ATG5-ATG16L1 complex by interacting with ATG16L1 (B). BNIP3L/NIX and PARK2 (through ubiquitination, UB) engage the pathway at the level of LC3 (C). The end result in all cases is LC3 labeling of the targeted membranous structure.
Paper: Selective autophagy against membranous compartments. Felipe X Pimentel-Muiños, et al. Autophagy. 2014 Mar 1;10(3):397-407. PMC4077879, F1
Pathway figure: Selective autophagy against membranous compartments
